Text mining of the figure suggests these Homo sapiens genes: GRB2, STAT1, ATF2, MEF2C, MEF2A, MEF2D

Caption: Cross talk between ROS and MAPKs signaling pathway. MAPK, mitogen-activated protein kinase; ERK, extracellular signal-related kinases; JNK, c-Jun N-terminal kinases; p38, p38 kinase; BMK1/ERK5, big MAP kinase 1; MAPKKK, MAP kinase kinase kinase; MAPKK, MAP kinase kinase; MAPK, MAP kinase; PLC, phospholipase C; IP3, inositol trisphosphate; DAG, diacylglycerol.
Paper: ROS and ROS-Mediated Cellular Signaling. Jixiang Zhang, et al. Oxid Med Cell Longev. 2016;2016:4350965. PMC4779832, Figure 3
Pathway figure: Cross talk between ROS and MAPKs signaling pathway
